a long-chain (3S)-3-hydroxy-2-methylacyl-CoA (cpd44060) in ModelSEED biochemistry

formula C35H57N7O18P3RS, charge -4; SMILES *CCCCCCCCCC[C@H](O)C(C)C(=O)SCCNC(=O)CCNC(=O)[C@H](O)C(C)(C)COP(=O)([O-])OP(=O)([O-])OC[C@H]1O[C@@H](n2cnc3c(N)ncnc32)[C@H](O)[C@@H]1OP(=O)([O-])[O-]

MetaCyc Long-Chain-3S-Hydroxy-2-Methyl-CoAs

Consumed in:
- NAD + a long-chain (3S)-3-hydroxy-2-methylacyl-CoA <=> NADH + H+ + a long-chain 2-methyl-3-oxoacyl-CoA (rxn57359)
- a long-chain (3S)-3-hydroxy-2-methylacyl-CoA <=> H2O + a long-chain (2E)-2-methyl-2-enoyl-CoA (rxn57871)